2-methyl-trans-aconitate (cpd25681) in ModelSEED biochemistry

formula C7H5O6, charge -3, mass 188.0; SMILES C/C(C(=O)[O-])=C(/CC(=O)[O-])C(=O)[O-]; InChIKey NUZLRKBHOBPTQV-ONEGZZNKSA-K

Synonyms: (1E)-1-methylprop-1-ene-1,2,3-tricarboxylate; (2E)-but-2-ene-1,2,3-tricarboxylate; trans-2-methylaconitate

MetaCyc CPD-9421; ChEBI 58915

Formed in:
- (2S,3S)-2-hydroxybutane-1,2,3-tricarboxylate <=> H2O + 2-methyl-trans-aconitate (rxn25279, EC 4.2.1.117)
Consumed in:
- 2-methyl-trans-aconitate <=> cis-2-Methylaconitate (rxn25278)